MBL2-MASP2 lectin-protease complex
Organism: Homo sapiens
Complex Portal accession: CPX-6203
Also called: Mannose-binding lectin 2 complex
Assembly: Heterohexadecamer

Calcium-dependent pattern-recognition receptor and serine protease complex of the lectin pathway (LP) of complement activation. Activates the LP by binding sugar moieties of pathogen-associated molecular patterns (PAMPs) displayed on microbes via the lectin MBL2 subcomplex. Binds preferentially to mannose, fucose and N-acetylglucosamine. Also binds to late, but not early, apoptotic cells, as well as to apoptotic blebs and to necrotic cells facilitating their uptake by macrophages. MASP2 protease is activated by cleavage by a MASP1 from a neighbouring MBL2-MASP1 complex (CPX-6170) and in turn cleaves and activates complement precursors C4 (P0C0L4) and C2 (P06681) to form C3 convertase complexes C4b2a-A (CPX-5675) and C4b2a-B (CPX-6156).

Properties: Three identical, collagen-like coiled-coil helices of MBL2 form stable trimers that associate in their N-terminal half to form a stalk and terminate in a C-terminal globular domain. These trimers further oligomerize through their N‐terminal regions. Tetramers of trimers appear to be the most stable configuration but trimers and pentamers of MBL2 trimers also bind MASPs. The collagen‐like triple helix domain provides the interaction site for MASPs. MASP1 protruding from MBL2-MASP1 complex (CPX-6170) binds and activates MSAP2 protease in this complex possibly forming a larger complex. MASP2 is activated by proteolytic cleavage into a heavy and light chain which remain bound to each other within the larger complex. MAp19 (sMAP) is an isoform of MASP2 (O00187-2) and may act as an accessory protein of this complex.

Gene Ontology: cell surface pattern recognition receptor signaling pathway (GO:0002752); carbohydrate binding (GO:0030246); extrinsic component of external side of plasma membrane (GO:0031232); pattern recognition receptor activity (GO:0038187); positive regulation of opsonization (GO:1903028); serine-type endopeptidase activity (GO:0004252); calcium ion binding (GO:0005509); extracellular space (GO:0005615); proteolysis (GO:0006508); complement activation, lectin pathway (GO:0001867); serine-type endopeptidase complex (GO:1905370)

Components:
1. MASP2 processed chain (Mannan-binding lectin serine protease 2, UniProt O00187-PRO_0000027599), 2 copies
2. MASP2 processed chain (Mannan-binding lectin serine protease 2, UniProt O00187-PRO_0000027600), 2 copies
3. MBL2 (Mannose-binding protein C, UniProt P11226), 12 copies

EC: 3.4.21
PDB structures: 1szb, 1hup
Evidence: biological system reconstruction evidence based on inference from background scientific knowledge used in manual assertion (ECO:0005547)
References: PMID 22966085, PMID 22691502, PMID 26489954, PMID 23386610, PMID 7634089, PMID 25579818, PMID 27104295